Organism: Escherichia fergusonii (strain ATCC 35469 / DSM 13698 / CCUG 18766 / IAM 14443 / JCM 21226 / LMG 7866 / NBRC 102419 / NCTC 12128 / CDC 0568-73)

Member: Phosphate acyltransferase, gene plsX (EFER_1837), UniProt B7LT48, EC 2.3.1.274
  a fatty acyl-[ACP] + phosphate = an acyl phosphate + holo-[ACP] [RHEA:42292]
  Location: Cytoplasm
  Evidence for the pathway: by sequence model
Member: Glycerol-3-phosphate acyltransferase, gene plsY (EFER_3004), UniProt B7LQD7, EC 2.3.1.15, 2.3.1.n5
  sn-glycerol 3-phosphate + an acyl-CoA = a 1-acyl-sn-glycero-3-phosphate + CoA [RHEA:15325]
  a fatty acyl-[ACP] + sn-glycerol 3-phosphate = a 1-acyl-sn-glycero-3-phosphate + holo-[ACP] [RHEA:42300]
  Location: Cell inner membrane; Multi-pass membrane protein
  Evidence for the pathway: by sequence model

Pathway: phospholipid metabolism (lipid metabolism) in Escherichia fergusonii (strain ATCC 35469 / DSM 13698 / CCUG 18766 / IAM 14443 / JCM 21226 / LMG 7866 / NBRC 102419 / NCTC 12128 / CDC 0568-73).
